FBN2 (fibrillin 2)
Signalling relations curated in SPIKE. Organism: Homo sapiens.

- Upstream: MIR204 inhibits (-) FBN2. Real-Time RT-PCR [Lee 2010, PMID 20369013]
- Interacts with: MATN2 (IP) [PMID 16713569]